4-cyclohexylmethoxy-5-nitrosopyrimidine-2,6-diamine
Mus musculus, Comparative Toxicogenomics Database, MeSH C475622

Interactions in context:
- 4-cyclohexylmethoxy-5-nitrosopyrimidine-2,6-diamine inhibits the reaction [trovafloxacin promotes the reaction [Lipopolysaccharides results in increased expression of TNF protein]] (PMID 24817034)
- 4-cyclohexylmethoxy-5-nitrosopyrimidine-2,6-diamine inhibits the reaction [trovafloxacin results in increased expression of and results in increased stability of TNF mRNA] (PMID 24817034)
- 4-cyclohexylmethoxy-5-nitrosopyrimidine-2,6-diamine inhibits the reaction [trovafloxacin results in increased expression of TNF protein] (PMID 24817034)
